Organism: Escherichia coli O157:H7

Sub-pathway: D-glyceraldehyde 3-phosphate and pyruvate from 2-dehydro-3-deoxy-D-gluconate
Step 2 of 2: KHG/KDPG aldolase, gene eda (Z2902), UniProt P0A957, EC 4.1.3.42, 4.1.2.14
  2-dehydro-3-deoxy-6-phospho-D-gluconate = D-glyceraldehyde 3-phosphate + pyruvate [RHEA:17089]
  (4S)-4-hydroxy-2-oxoglutarate = glyoxylate + pyruvate [RHEA:35639]
  Location: Cytoplasm
  Evidence for the pathway: by similarity

Pathway: 2-dehydro-3-deoxy-D-gluconate degradation (carbohydrate acid metabolism) in Escherichia coli O157:H7.
